Reaction: H2O + Trihexosylceramide <-> Galactose + beta-D-Galactosyl-1,4-beta-D-glucosylceramide (SABIO-RK)